MNXR95489: Adrenaline (epinephrine) transport, uniport

Reaction: (R)-adrenaline (MNXM31772) [side 1] = (R)-adrenaline (MNXM31772) [side 2]
Mass and charge balanced. Transport between compartments.
Compounds:
- (R)-adrenaline (MNXM31772; chebi:71406), C9H14NO3, charge 1, SMILES C[NH2+]C[C@H](O)C1=CC=C(O)C(O)=C1

The same reaction in each source database:
- BiGG ADRNLtu (Adrenaline (epinephrine) transport, uniport): Adrenaline [cytosol] = Adrenaline [extracellular]
- BiGG DM_adrnl_c (DM adrnl): Adrenaline [model boundary] = Adrenaline [cytosol]
- BiGG EX_adrnl_e (Adrenaline exchange): Adrenaline [model boundary] = Adrenaline [extracellular]
- Rhea 73875: (R)-adrenaline(out) = (R)-adrenaline(in)
- VMH ADRNLtu: Adrenaline [extracellular] => Adrenaline [cytosol]
